Curated chemical-gene interactions, Comparative Toxicogenomics Database
Organism: Homo sapiens

The compound results in increased expression of mRNA:
- IL24, PID1, SLPI (PMID 32816093)
- TMPRSS2 (PMID 32808185)

The compound results in decreased activity of protein:
- ABCB4 (PMID 28437613)
- KCNH2 (PMID 19057127)

The compound results in decreased expression of mRNA:
- ACE2 (PMID 32808185)
- IL1B (PMID 32816093)

The compound results in increased activity of protein:
- ACE2 (PMID 21859683)

Interactions in context:
- the compound inhibits the reaction [GSTP1 protein results in increased metabolism of 1-chloro-2,4-dinitrobenzene-glutathione conjugate] (PMID 23769903)
- the compound binds to and results in decreased activity of HRH1 protein (PMID 19057127, 2864258)
- the compound inhibits the reaction [SLC22A2 protein results in increased uptake of 4-(4-dimethylaminostyryl)-1-methylpyridinium] (PMID 21599003)

Compound: Hydroxyzine (MeSH D006919)
